ZNF43 (Homo sapiens): relations recorded in Comparative Toxicogenomics Database
Gene-to-gene relations here were derived automatically, often by joining two papers through a shared chemical. They need not mean that one gene acts on the other.

ZNF43 has its expression controlled by NOG [PMID 27188386].
ZNF43 is affected by CGP 52608 [PMID 28238834]; aflatoxin B1 [PMID 30157460]; benzo[a]pyrene [PMID 27901495, 30157460]; cobalt dichloride [PMID 19376846]; dorsomorphin [PMID 27188386]; doxorubicin [PMID 29803840]; formaldehyde [PMID 20655997]; isotretinoin [PMID 20436886]; leflunomide [PMID 28988120]; nickel sulfate [PMID 22714537]; niclosamide [PMID 36318118]; ozone [PMID 35430440]; permethrin [PMID 37047231]; potassium chromate [PMID 22714537]; sunitinib [PMID 31533062]; trichostatin A [PMID 26272509, 27188386]; valproic acid [PMID 23179753, 24935251, 25192806, 25979313, 28001369].
ZNF43 is in a complex with RORA.